A KEGG ortholog group

[Functional classification]
KEGG Orthology (KO) > Brite Hierarchies > Protein families: genetic information processing > Transfer RNA biogenesis
Enzymes > 2. Transferases > 2.1  Transferring one-carbon groups > 2.1.1  Methyltransferases > 2.1.1.33  tRNA (guanine46-N7)-methyltransferase
Transfer RNA biogenesis > Eukaryotic type > tRNA modification factors > Methyltransferases
Transfer RNA biogenesis > Prokaryotic type > tRNA modification factors > Methyltransferases

Name of this ortholog: tRNA (guanine-N7-)-methyltransferase
KEGG ortholog K03439
Symbol: trmB, METTL1, TRM8
EC: 2.1.1.33

[Genes in model organisms]
Homo sapiens (human): METTL1
Mus musculus (house mouse): Mettl1
Drosophila melanogaster (fruit fly): CG4045
Caenorhabditis elegans (nematode): metl-1
Saccharomyces cerevisiae (budding yeast): TRM8
Arabidopsis thaliana (thale cress): AT5G17660, AT5G24840
Escherichia coli K-12 MG1655: trmB
Bacillus subtilis subsp. subtilis 168: trmB
Rattus norvegicus (rat): Mettl1
Danio rerio (zebrafish): mettl1
Schizosaccharomyces pombe (fission yeast): trm8
Oryza sativa japonica (Japanese rice): 4326418, OsJ_20740
Mycobacterium tuberculosis H37Rv: Rv0208c
Pseudomonas aeruginosa PAO1: micA
Synechocystis sp. PCC 6803: sll1300

[Cross-references]
COG: COG0220
GO: 0008176

[References]
Hou YM and Perona JJ. Stereochemical mechanisms of tRNA methyltransferases. FEBS Lett 584:278-86 (2010) doi:10.1016/j.febslet.2009.11.075
